Zscan10: innate immunity interactions
Curated in InnateDB. Organism: Mus musculus.

- Zfp322a interacts with Zscan10 (physical association; Zscan10 dna). chromatin immunoprecipitation array, embryonic stem cell line, PMID 24550733